Organism: Chromohalobacter israelensis (strain ATCC BAA-138 / DSM 3043 / CIP 106854 / NCIMB 13768 / 1H11) (Chromohalobacter salexigens)

Member: Bifunctional protein FolD, gene folD (Csal_2048), UniProt Q1QVV9, EC 1.5.1.5, 3.5.4.9
  (6R)-5,10-methylene-5,6,7,8-tetrahydrofolate + NADP(+) = (6R)-5,10-methenyltetrahydrofolate + NADPH [RHEA:22812]
  (6R)-5,10-methenyltetrahydrofolate + H2O = (6R)-10-formyltetrahydrofolate + H(+) [RHEA:23700]
  Evidence for the pathway: by sequence model
Member: Serine hydroxymethyltransferase, gene glyA (Csal_2617), UniProt Q1QU94, EC 2.1.2.1
  (6R)-5,10-methylene-5,6,7,8-tetrahydrofolate + glycine + H2O = (6S)-5,6,7,8-tetrahydrofolate + L-serine [RHEA:15481]
  Cofactors: pyridoxal 5'-phosphate
  Location: Cytoplasm
  Function: Catalyzes the reversible interconversion of serine and glycine with tetrahydrofolate (THF) serving as the one-carbon carrier. This reaction serves as the major source of one-carbon groups required for the biosynthesis of purines, thymidylate, methionine, and other important biomolecules. Also exhibits THF-independent aldolase activity toward beta-hydroxyamino acids, producing glycine and aldehydes, via a retro-aldol mechanism.
  Evidence for the pathway: by sequence model

Pathway: tetrahydrofolate interconversion (one-carbon metabolism) in Chromohalobacter israelensis (strain ATCC BAA-138 / DSM 3043 / CIP 106854 / NCIMB 13768 / 1H11) (Chromohalobacter salexigens).
